MNXR153073: UDP-GlcNAc:betaGal beta-1,3-N-acetylglucosaminyltransferase 3, Golgi apparatus

Reaction: UDP (MNXM1102128) + Lactoneotetraosylceramide (MNXM729632) = UDP-alpha-D-galactose (MNXM1104754) + N-acetyl-beta-D-glucosaminyl-(1->3)-beta-D-galactosyl-(1->4)-beta-D-glucosylceramide (MNXM729845)
Not balanced or not checked.
Compounds:
- UDP (MNXM1102128; chebi:58223), C9H11N2O12P2, charge -3, SMILES O=C1C=CN([C@@H]2O[C@H](COP(=O)([O-])OP(=O)([O-])[O-])[C@@H](O)[C@H]2O)C(=O)N1
- Lactoneotetraosylceramide (MNXM729632; biggM:gal14acglcgalgluside_cho)
- UDP-alpha-D-galactose (MNXM1104754; chebi:66914), C15H22N2O17P2, charge -2, SMILES O=C1C=CN([C@@H]2O[C@H](COP(=O)([O-])OP(=O)([O-])O[C@H]3O[C@H](CO)[C@H](O)[C@H](O)[C@H]3O)[C@@H](O)[C@H]2O)C(=O)N1
- N-acetyl-beta-D-glucosaminyl-(1->3)-beta-D-galactosyl-(1->4)-beta-D-glucosylceramide (MNXM729845; biggM:acglcgalgluside_cho)
EC numbers: 2.4.1.-; 2.4.1.275 (neolactotriaosylceramide beta-1,4-galactosyltransferase)

The same reaction in each source database:
- BiGG B3GNT310g_cho (UDP-GlcNAc:betaGal beta-1,3-N-acetylglucosaminyltransferase 3, Golgi apparatus): H+ + UDP C9H11N2O12P2 + Lactoneotetraosylceramide = UDPgalactose + N-acetyl-beta-D-glucosaminyl-(1->3)-beta-D-galactosyl-(1->4)-beta-D-glucosylceramide
